Bifunctional protein BirA (birA, b3973, UniProt P06709); also called Biotin operon repressor, Biotin--[acetyl-CoA-carboxylase] synthetase, Biotin--protein ligase

Organism: Escherichia coli K-12 MG1655
EC: 6.3.4.15
General function: Involved in biotin-[acetyl-CoA-carboxylase] ligase activity
Specific function: BirA acts both as a biotin-operon repressor and as the enzyme that synthesizes the corepressor, acetyl-CoA:carbon-dioxide ligase. This protein also activates biotin to form biotinyl-5'- adenylate and transfers the biotin moiety to biotin-accepting proteins

Reactions:
Biotinyl-5'-AMP + Apo-[carboxylase] <=> Adenosine monophosphate + Holo-[carboxylase]
Adenosine triphosphate + Biotin + Apo-[acetyl-CoA:carbon-dioxide ligase (ADP-forming)] <=> Adenosine monophosphate + Pyrophosphate + [Acetyl-CoA:carbon-dioxide ligase (ADP-forming)]
Biotinyl-5'-AMP + apo-[carboxylase] => Adenosine monophosphate + Biotin-Carboxyl Carrying Protein
Adenosine triphosphate + Biotin + Biotin-Carboxyl Carrying Protein => Hydrogen ion + Adenosine monophosphate + Pyrophosphate + Biotinylated [BCCP monomer]
Adenosine triphosphate + Biotin + apo-[acetyl-CoA:carbon-dioxide ligase (ADP-forming)] => Adenosine monophosphate + Pyrophosphate + [acetyl-CoA:carbon-dioxide ligase (ADP-forming)]

Metabolites:
Adenosine monophosphate; Adenosine triphosphate; Biotin; Biotinyl-5'-AMP; Hydrogen ion; Pyrophosphate

Gene Ontology:
Function: biotin-protein ligase activity; biotin-[acetyl-CoA-carboxylase] ligase activity; catalytic activity; ligase activity; ligase activity, forming carbon-nitrogen bonds; transcription regulator activity; transcription repressor activity
Process: biological regulation; macromolecule metabolic process; macromolecule modification; metabolic process; protein modification process; regulation of biological process; regulation of gene expression; regulation of macromolecule metabolic process; regulation of metabolic process; regulation of transcription; regulation of transcription, DNA-dependent

References:
PMID 8265357, PMID 9278503, PMID 3536662, PMID 16738553, PMID 3899863, PMID 1311302, PMID 1328157, PMID 11353844, PMID 1409631